Pyridoxamine
Danio rerio, Comparative Toxicogenomics Database, MeSH D011733

Effects on cell and tissue processes:
- [Cadmium affects metabolic process] which results in decreased abundance of Pyridoxamine, in Intestines (PMID 39288879)
- [[Cadmium co-treated with [Polypropylenes results in increased abundance of Microplastics]] affects metabolic process] which results in decreased abundance of Pyridoxamine, in Intestines (PMID 39288879)
- [[Cadmium co-treated with [Polyvinyl Chloride results in increased abundance of Microplastics]] affects metabolic process] which results in decreased abundance of Pyridoxamine, in Intestines (PMID 39288879)
